8 reactions in ModelSEED biochemistry, ordered through shared intermediates.

1. 3-octaprenyl-4-hydroxybenzoate carboxy-lyase (rxn03393): H+ + 3-Octaprenyl-4-hydroxybenzoate => CO2 + 2-Octaprenylphenol. EC 4.1.1.-
2. R04987 (rxn03394): NADPH + O2 + H+ + 2-Octaprenylphenol => H2O + NADP + 2-Octaprenyl-6-hydroxyphenol. EC 1.14.13.-
3. S-adenosyl-L-methionine:3-(all-trans-octaprenyl)benzene-1,2-diol 2-O-methyltransferase (rxn03395): S-Adenosyl-L-methionine + 2-Octaprenyl-6-hydroxyphenol <=> S-Adenosyl-homocysteine + H+ + 2-Octaprenyl-6-methoxyphenol. EC 2.1.1.222
4. 2-OCTAPRENYL-6-METHOXYPHENOL-HYDROX-RXN.c (rxn17394): NADPH + O2 + H+ + 2-Octaprenyl-6-methoxyphenol => H2O + NADP + 2-Octaprenyl-6-methoxy-1,4-benzoquinol. EC 1.14.13.-
5. 2-OCTAPRENYL-METHOXY-BENZOQ-METH-RXN.c (rxn09039): S-Adenosyl-L-methionine + 2-Octaprenyl-6-methoxy-1,4-benzoquinol <=> S-Adenosyl-homocysteine + H+ + 2-Octaprenyl3-methyl-6-methoxy- 1,4-benzoquinol. EC 2.1.1.201
6. 2-octaprenyl-3-methyl-6-methoxy-1,4-benzoquinol hydroxylase (rxn20472): O2 + 2-Octaprenyl3-methyl-6-methoxy- 1,4-benzoquinol + Donor-H2 <=> H2O + 2-Octaprenyl-3-methyl-5-hydroxy-6-methoxy-1,4-benzoquinone + Acceptor. EC 1.14.-.-, 1.14.99.60
7. 5-demethylubiquinone-8 methyltransferase (rxn40674): S-Adenosyl-L-methionine + H+ + 2-Octaprenyl-3-methyl-5-hydroxy-6-methoxy-1,4-benzoquinone <=> S-Adenosyl-homocysteine + Ubiquinol-8. EC 2.1.1.64
8. 5-demethylubiquinone-8 methyltransferase (rxn08353): S-Adenosyl-L-methionine + 2-Octaprenyl-3-methyl-5-hydroxy-6-methoxy-1,4-benzoquinol <=> S-Adenosyl-homocysteine + H+ + Ubiquinol-8. EC 2.1.1.64

These steps belong to the MetaCyc pathway ubiquinol-8 biosynthesis (prokaryotic).
Classes: Ubiquinol Biosynthesis; Quinol and Quinone Biosynthesis; Cofactor, Prosthetic Group, Electron Carrier, and Vitamin Biosynthesis
Contained in: superpathway of ubiquinol-8 biosynthesis (prokaryotic); superpathway of chorismate metabolism